# FapR regulon

Organism: Staphylococcus haemolyticus JCSC1435
Source: RegPrecise 3
Regulator type: Transcription factor
Regulation mode: repressor
Size: 10 genes in 5 operons
Method: comparative genomics reconstruction; positions are relative to the first gene's start codon

Regulated operons:
- perR. Site: ATTAATATCAAGTAATAAT at -47 (score 5.5). Genes: perR (SH1102): peroxide-responsive repressor PerR.
- fapR-plsX-fabD-fabG. Site: TTTAAGACTTGGTACTAAT at -42 (score 5.9). Genes: fapR (SH1686): transcriptional regulator of fatty acid biosynthesis; plsX (SH1685): fatty acid/phospholipid synthesis protein PlsX; fabD (SH1684): malonyl CoA-acyl carrier protein transacylase; fabG (SH1683): 3-oxoacyl-(acyl-carrier protein) reductase.
- fabI. Site: TATATGACCAGGTAATAAT at -131 (score 5.3). Genes: fabI (SH1947): enoyl-(acyl carrier protein) reductase.
- fabH-fabF. Site: ATTAATACCTGGTATTAAA at -44 (score 6.3). Genes: fabH (SH1973): 3-oxoacyl-[acyl-carrier-protein] synthase III; fabF (SH1972): 3-oxoacyl-[acyl-carrier-protein] synthase.
- accB-accC. Site: AATAATAATAAGCATTAAA at -121 (score 4.4). Genes: accB (SH1388): acetyl-CoA carboxylase biotin carboxyl carrier subunit; accC (SH1389): biotin carboxylase subunit of acetyl-CoA carboxylase.

Biological process: Fatty acid biosynthesis
Effector: Malonyl-CoA; Malonyl-ACP
Regulator family: FapR
Regulator locus tag: SH1686
Regulog: FapR - Staphylococcaceae
